Calycosin
KEGG compound C01562
Also called: 3'-Hydroxyformononetin

Properties:
Formula: C16H12O5
Exact mass: 284.0685
Mol weight: 284.26

Reactions:
Formononetin + [Reduced NADPH---hemoprotein reductase] + Oxygen <=> Calycosin + [Oxidized NADPH---hemoprotein reductase] + H2O (R03006, EC 1.14.14.88)
Calycosin <=> Rotenone (R07744)
Calycosin + [Reduced NADPH---hemoprotein reductase] + Oxygen <=> Pseudobaptigenin + [Oxidized NADPH---hemoprotein reductase] + 2 H2O (R07745, EC 1.14.19.63)

Pathways:
Isoflavonoid biosynthesis (map00943)
Biosynthesis of secondary metabolites (map01110)

Classification:
Lipids > PK  Polyketides > PK12 Flavonoids > PK1205 Isoflavonoids
Phytochemical compounds > Flavonoids > Isoflavonoids > Isoflavones

Cross-references:
CAS: 20575-57-9
PubChem: 4720
ChEBI: 17793
LIPIDMAPS: LMPK12050056
KNApSAcK: C00009389
J-GLOBAL: J16.804A
